A compound

Properties
- Formula: C19H30O2
- Exact mass: 290.2246
- Mol weight: 290.44

Classification
- Lipids > ST  Sterol lipids > ST02 Steroids > ST0202 C19 steroids (androgens) and derivatives

This compound is 5-Androstene-3beta,16alpha-diol.
KEGG compound C14631
Also called: 3beta,16alpha-Dihydroxy-5-androstene; Cetadiol

Cross-references
- CAS: 3642-89-5
- PubChem: 17395631
- LIPIDMAPS: LMST02020006
- NIKKAJI: J61.643E
